Schematic overview of the human tumour necrosis factor-related apoptosis-inducing ligand (TRAIL) apoptosis pathway
Following TRAIL's path in the immune system. Christina Falschlehner, et al. Immunology. 2009 Jun;127(2):145-154. PMC2691779, F1

Schematic overview of the human tumour necrosis factor-related apoptosis-inducing ligand (TRAIL) apoptosis pathway. Binding of TRAIL to TRAIL-R1 and/or TRAIL-R2 leads to receptor trimerisation and formation of the death-inducing signalling complex (DISC). The adaptor protein Fas-associated death domain (FADD) is recruited to the DISC where the death domains (DD) of both proteins interact. Subsequently, pro-caspases 8 and 10 are recruited to the DISC where they interact with FADD via their death effector domains (DEDs). DISC-activated caspases 8 and 10 then trigger a caspase cascade by cleavage of caspase-3. In addition, Bid is cleaved into tBid, which initiates the mitochondrial apoptosis pathway leading to release of cytochrome c (CytC) and second mitochondria derived activator of caspases/direct IAP binding protein with low pI (Smac/DIABLO) from the mitochondria. CytC, together with apoptotic protease activating factor 1 (Apaf-1) forms the apoptosome, an activation platform for caspase-9. Smac/Diablo counteracts the inhibitory function of X-linked inhibitor of apoptosis protein (XIAP), thereby allowing for full activation of caspases 3 and 9, ultimately leading to cell death. The intrinsic, Bcl-2-controlled, pathway is also triggered after extensive DNA damage. BH3-only proteins PUMA and Noxa are up-regulated, thereby altering the ratio of pro-apoptotic and anti-apoptotic Bcl-2-family members, allowing for mitochondrial depolarization and cell death. c-FLIP, cellular FLICE inhibitory protein.

Text mining of the figure suggests these Homo sapiens genes: FADD, ATM, BID, DIABLO, XIAP
Text mining of the figure suggests these Mus musculus genes: Fadd, Bc1, Atm, Bid, Diablo, Xiap
